Pathway: malonyl-CoA biosynthesis
Organism: Lachnospira eligens (strain ATCC 27750 / DSM 3376 / VPI C15-48 / C15-B4) (Eubacterium eligens)

Class: Lipid metabolism

Sub-pathway: malonyl-CoA from acetyl-CoA
Step 1 of 1: Acetyl-coenzyme A carboxylase carboxyl transferase subunit beta 1, gene accD1 (EUBELI_01725), UniProt C4Z3C6, EC 2.1.3.15
  N(6)-carboxybiotinyl-L-lysyl-[protein] + acetyl-CoA = N(6)-biotinyl-L-lysyl-[protein] + malonyl-CoA [RHEA:54728]
  Location: Cytoplasm
  Function: Component of the acetyl coenzyme A carboxylase (ACC) complex. Biotin carboxylase (BC) catalyzes the carboxylation of biotin on its carrier protein (BCCP) and then the CO(2) group is transferred by the transcarboxylase to acetyl-CoA to form malonyl-CoA.
  Evidence for the pathway: by sequence model
Step 1 of 1: Acetyl-coenzyme A carboxylase carboxyl transferase subunit beta 2, gene accD2 (EUBELI_20277), UniProt C4Z630, EC 2.1.3.15
  N(6)-carboxybiotinyl-L-lysyl-[protein] + acetyl-CoA = N(6)-biotinyl-L-lysyl-[protein] + malonyl-CoA [RHEA:54728]
  Cofactors: Zn(2+)
  Location: Cytoplasm
  Function: Component of the acetyl coenzyme A carboxylase (ACC) complex. Biotin carboxylase (BC) catalyzes the carboxylation of biotin on its carrier protein (BCCP) and then the CO(2) group is transferred by the transcarboxylase to acetyl-CoA to form malonyl-CoA.
  Evidence for the pathway: by sequence model
